Ivermectin: A Controversial Focal Point during the COVID-19 Pandemic
Ivermectin: A Controversial Focal Point during the COVID-19 Pandemic. Manuel Castillejos-López, et al. Life (Basel). 2022 Sep;12(9):1384. PMC9502658, F2

Proposed mechanism of action of ivermectin in COVID-19. IVM blocks the binding complex of the SARS-CoV-2 S protein and the ACE2 receptor, and additionally it blocks the TMPRSS2 protein, inhibiting viral entry into the host cell. IVM could also inhibit the TLR receptors and block NF-κβ, inhibiting the production of the cytokines TNF-α, IL-1 and IL-6 and ROS. TLR also activates IRF3 and IRF7, which initiate the production of type-I and -III IFNs. IFNs activate the JAK/STAT pathway, while IVM can lower the expression of JAK2 and the activity of STAT3. Moreover, in the cytosol, IVM blocks the 3CLpro, the main protease that participates in the viral replication, and blocks the importin complex α/β1 that transports the VP to the nucleus. Furthermore, IVM blocks the overexpression of HIF-1α, induced by the viral protein ORF3a. IVM has also been shown to mitigate the proinflammatory state, where the cytokine storm activates the participation of monocytes, dendritic cells and macrophages, and IVM also promotes the polarization of M2 macrophages over M1. IVM, ivermectin; IC, intracellular; EC, extracellular; VP, viral protein; TLRs, toll-like receptors; NF-κβ, nuclear factor-kappa beta; TNF-α, tumor necrosis factor-alpha; IL-1, interleukin-1, IL-6; interleukin-6; ROS, reactive oxygen species; IRF 3/7, interferon regulatory factors; DC, dendritic cells; M1, M1 macrophage; M2, M2 macrophage; 3CLpro, 3-chymotrypsin-like protease. Created with BioRender.com.

Automatic matches of the figure's words to Homo sapiens gene names (unchecked): IRF3, IRF7, ACE2, TMPRSS2
